Organism: Homo sapiens
Source: ICELLNET v2

Ligand -> receptor pairs (+ joins subunits):
- ITGAV+ITGB5 -> ADGRB1 (PMID 14980512, 28968187)
- ITGAV+ITGB3 -> ADGRA2 (PMID 16982628, 28968187)
- ITGAV+ITGB3 -> ADGRE5 (PMID 15576472)
- ITGA5+ITGB1 -> ADGRE5 (PMID 15576472)
- UNC5D+FLRT2 -> ADGRL3 (PMID 27091502)

Ligand-side genes: FLRT2 (Leucine-rich repeat transmembrane protein FLRT2); ITGA5 (Integrin alpha-5); ITGAV (Integrin alpha-V); ITGB1 (Integrin beta-1); ITGB3 (Integrin beta-3); ITGB5 (Integrin beta-5); UNC5D (Netrin receptor UNC5D)
Receptor genes: ADGRA2 (Adhesion G protein-coupled receptor A2); ADGRB1 (Adhesion G protein-coupled receptor B1); ADGRE5 (Adhesion G protein-coupled receptor E5); ADGRL3 (Adhesion G protein-coupled receptor L3)

Signalling family: Cell adhesion: Adhesion GPCR